Curated chemical-gene interactions, Comparative Toxicogenomics Database
Organism: Homo sapiens

The compound results in decreased activity of protein:
- CYP1A1, CYP1A2, CYP1B1 (PMID 19463925)

Interactions in context:
- the compound inhibits the reaction [Tetrachlorodibenzodioxin results in increased expression of CYP1A1 mRNA] (PMID 19463925)
- the compound inhibits the reaction [Tetrachlorodibenzodioxin results in increased expression of CYP1A1 protein] (PMID 19463925)
- the compound inhibits the reaction [Tetrachlorodibenzodioxin results in increased expression of CYP1B1 mRNA] (PMID 19463925)
- the compound inhibits the reaction [Tetrachlorodibenzodioxin results in increased expression of CYP1B1 protein] (PMID 19463925)
- [CYP1B1 protein co-treated with NADP] results in increased metabolism of the compound (PMID 19463925)

Compound: 2,2',4,6'-tetramethoxystilbene (MeSH C541980)
